EC 1.14.16.7: phenylalanine 3-monooxygenase

Other names: phenylalanine 3-hydroxylase
Class: Oxidoreductases (EC 1.-.-.-) > Acting on paired donors, with incorporation or reduction of molecular oxygen. The oxygen incorporated need not be derived from O2 (EC 1.14.-.-) > With reduced pteridine as one donor, and incorporation of one atom of oxygen (EC 1.14.16.-)
Reaction catalysed:
- (6R)-L-erythro-5,6,7,8-tetrahydrobiopterin + L-phenylalanine + O2 = 3-hydroxy-L-phenylalanine + (4aS,6R)-4a-hydroxy-L-erythro-5,6,7,8-tetrahydrobiopterin
Rhea reactions: (6R)-L-erythro-5,6,7,8-tetrahydrobiopterin + L-phenylalanine + O2 = 3-hydroxy-L-phenylalanine + (4aS,6R)-4a-hydroxy-L-erythro-5,6,7,8-tetrahydrobiopterin (RHEA:41532)
Comments:
- The enzyme, characterized from the bacterium Streptomyces coeruleorubidus, forms 3-hydroxy-L-phenylalanine (i.e. m-L-tyrosine), which is one of the building blocks in the biosynthesis of the uridyl peptide antibiotics pacidamycins.
- The 4a-hydroxytetrahydropteridine formed can dehydrate to 6,7-dihydropteridine, both spontaneously and by the action of EC 4.2.1.96.
- The 6,7-dihydropteridine must be enzymically reduced back to tetrahydropteridine, by EC 1.5.1.34, before it slowly rearranges into the more stable but inactive compound 7,8-dihydropteridine.
Cofactors recorded on its proteins: Fe(2+) (1)

Swiss-Prot proteins (1 in 1 organisms):
- Streptomyces coeruleorubidus: pacX (F5BFC8)
